Relations between molecules in a Homo sapiens pathway from PathBank.
Pathway Commons derived these pairs by rule from the database's reactions. Any PMIDs belong to those reactions, and may not test the pair.

- ALDH1L1 catalyses a step that precedes the step catalysed by DHFR [PMID 2733692, 6504041]; FPGS [PMID 2733692, 10777604]; FTCD [PMID 2733692, 12815595, 18848533]; MTHFD1, MTHFD1L.
- DHFR catalyses a step that precedes the step catalysed by FPGS [PMID 6504041, 10777604]; FTCD [PMID 6323448, 6504041, 12815595]; MTHFD1L [PMID 6323448, 16171773]; MTHFD1 [PMID 1881876, 6323448, 6504041].
- FTCD catalyses a step that precedes the step catalysed by DHFR, MTHFD1L, MTHFD2; FPGS [PMID 1409616, 7901203, 8662720, 10773664, 10777604, 12815595]; MTHFD1 [PMID 1881876, 2786332, 12815595, 14697341].
- MTFMT catalyses a step that precedes the step catalysed by MTHFD1L [PMID 12937168, 16171773, 19948730, 21907147]; MTHFD1.
- MTHFD1 catalyses a step that precedes the step catalysed by ALDH1L1 [PMID 1881876, 2733692, 2786332, 3053686, 3871768, 18848533 and 2 more]; FTCD [PMID 12815595]; MTFMT; MTHFD2 [PMID 1881876, 8218174, 12937168, 18804703]; MTHFR [PMID 3053686, 3871768, 7726158].
- MTHFD1L catalyses a step that precedes the step catalysed by ALDH1L1 [PMID 16171773, 18848533]; MTFMT [PMID 12937168, 16171773, 19948730, 21907147]; MTHFD1 [PMID 1881876, 16171773]; MTHFD2 [PMID 8218174, 12937168, 16171773, 18804703].
- MTHFD2 catalyses a step that precedes the step catalysed by ALDH1L1, FTCD; MTFMT [PMID 8218174, 21163947, 21907147, 24733394]; MTHFD1 [PMID 1881876, 8218174, 12937168, 18804703].
- MTHFS catalyses a step that precedes the step catalysed by FTCD, MTHFD2; MTHFD1 [PMID 1881876, 2786332, 3053686, 3801490, 3871768, 8522195 and 1 more].
- SLC46A1 catalyses a step that precedes the step catalysed by DHFR [PMID 2248959, 6323448, 8662720, 17129779].
- Each of water, hydron is consumed under control of MTHFD1, MTHFD2.
- Each of ATP, formic acid is consumed under control of MTHFD1, MTHFD1L.
- dihydrofolic acid is consumed under control of DHFR.
- (6R)-5,10-methylenetetrahydrofolate(2-) is consumed under control of FTCD, MTHFR; MTHFD1 [PMID 2786332, 8218174, 12937168]; MTHFD2 [PMID 8218174, 12937168].
- 10-formyltetrahydrofolic acid is consumed under control of ALDH1L1, MTFMT, MTHFD1, MTHFD2.
- Each of 5-formimidoyltetrahydrofolic acid, ammonia is consumed under control of FTCD.
- L-glutamic acid is consumed under control of FPGS, FTCD.
- NADH is consumed under control of MTHFR.
- 5,6,7,8-tetrahydrofolic acid is consumed under control of DHFR, FPGS, MTHFD1, MTHFD1L.
- Oxisterigmatocystin D is consumed under control of FTCD, MTHFS.
- folic acid is consumed under control of DHFR [PMID 2248959, 6323448].
- 5,6,7,8-tetrahydrofolyl-L-glutamic acid is consumed under control of GGH.
- tetrahydrofolyl-poly(glutamic acid) macromolecule is consumed under control of FPGS.
- water is used to produce 10-formyltetrahydrofolic acid, hydron.
- hydron is used to produce (6R)-5,10-methylenetetrahydrofolate(2-), water.
- Each of ATP, formic acid is used to produce 10-formyltetrahydrofolic acid, ADP, phosphate(3-).
- dihydrofolic acid is used to produce 5,6,7,8-tetrahydrofolic acid, folic acid.
- (6R)-5,10-methylenetetrahydrofolate(2-) is used to produce 10-formyltetrahydrofolic acid, 5-formimidoyltetrahydrofolic acid, NAD(+), hydron; 5-methyltetrahydrofolic acid [PMID 1119805, 2383427].
- 10-formyltetrahydrofolic acid is used to produce (6R)-5,10-methylenetetrahydrofolate(2-), 5,6,7,8-tetrahydrofolic acid, water.
- 5-formimidoyltetrahydrofolic acid is used to produce (6R)-5,10-methylenetetrahydrofolate(2-), ammonia.
- L-glutamic acid is used to produce 5,6,7,8-tetrahydrofolic acid, 5,6,7,8-tetrahydrofolyl-L-glutamic acid, N-formyl-L-glutamic acid, tetrahydrofolyl-poly(glutamic acid) macromolecule.
- ammonia is used to produce 5-formimidoyltetrahydrofolic acid.
- NADH is used to produce 5-methyltetrahydrofolic acid, NAD(+).
- 5,6,7,8-tetrahydrofolic acid is used to produce 10-formyltetrahydrofolic acid, ADP, dihydrofolic acid, phosphate(3-), tetrahydrofolyl-poly(glutamic acid) macromolecule.
- Oxisterigmatocystin D is used to produce (6R)-5,10-methylenetetrahydrofolate(2-), 5,6,7,8-tetrahydrofolic acid, N-formyl-L-glutamic acid.
- folic acid is used to produce dihydrofolic acid.
- 5,6,7,8-tetrahydrofolyl-L-glutamic acid is used to produce L-glutamic acid, tetrahydrofolyl-poly(glutamic acid) macromolecule.
- tetrahydrofolyl-poly(glutamic acid) macromolecule is used to produce 5,6,7,8-tetrahydrofolyl-L-glutamic acid.
- Each of ALDH1L1, MTFMT controls production of 5,6,7,8-tetrahydrofolic acid.
- DHFR controls production of 5,6,7,8-tetrahydrofolic acid, dihydrofolic acid; folic acid [PMID 21310277].
- FPGS controls production of 5,6,7,8-tetrahydrofolyl-L-glutamic acid; tetrahydrofolyl-poly(glutamic acid) macromolecule [PMID 1409616, 8662720].
- FTCD controls production of (6R)-5,10-methylenetetrahydrofolate(2-), 5,6,7,8-tetrahydrofolic acid, N-formyl-L-glutamic acid, ammonia; 5-formimidoyltetrahydrofolic acid [PMID 7901203, 10773664, 12815595].
- GGH controls production of L-glutamic acid, tetrahydrofolyl-poly(glutamic acid) macromolecule.
- MTHFD1 controls production of 10-formyltetrahydrofolic acid, ADP, hydron, phosphate(3-), water; (6R)-5,10-methylenetetrahydrofolate(2-) [PMID 2786332, 8218174, 12937168].
- MTHFD1L controls production of 10-formyltetrahydrofolic acid, ADP, phosphate(3-).
- MTHFD2 controls production of 10-formyltetrahydrofolic acid, hydron, water; (6R)-5,10-methylenetetrahydrofolate(2-) [PMID 8218174, 12937168].
- MTHFR controls production of 5-methyltetrahydrofolic acid [PMID 7647779, 9719624]; NAD(+).
- MTHFS controls production of (6R)-5,10-methylenetetrahydrofolate(2-).
- water reacts with (6R)-5,10-methylenetetrahydrofolate(2-).
- hydron reacts with 10-formyltetrahydrofolic acid.
- ATP reacts with 5,6,7,8-tetrahydrofolic acid, formic acid.
- (6R)-5,10-methylenetetrahydrofolate(2-) reacts with NADH, ammonia.
- L-glutamic acid reacts with 5,6,7,8-tetrahydrofolic acid, Oxisterigmatocystin D, tetrahydrofolyl-poly(glutamic acid) macromolecule.
- 5,6,7,8-tetrahydrofolic acid reacts with formic acid.
- SLC46A1 controls transport of the chemical folic acid [PMID 8662720, 17129779].

Genes (12): ALDH1L1, DHFR, FPGS, FTCD, GGH, MTFMT, MTHFD1, MTHFD1L, MTHFD2, MTHFR, MTHFS, SLC46A1
Small molecules (21): (6R)-5,10-methylenetetrahydrofolate(2-); 10-formyltetrahydrofolic acid; 5,6,7,8-tetrahydrofolic acid; 5,6,7,8-tetrahydrofolyl-L-glutamic acid; 5-formimidoyltetrahydrofolic acid; 5-methyltetrahydrofolic acid; ADP; ATP; L-glutamic acid; N-formyl-L-glutamic acid; NAD(+); NADH; Oxisterigmatocystin D; ammonia; dihydrofolic acid; folic acid; formic acid; hydron; phosphate(3-); tetrahydrofolyl-poly(glutamic acid) macromolecule; water

Pathway: Methotrexate Action Pathway